One subsystem of iNJ661, a genome-scale metabolic model of Mycobacterium tuberculosis H37Rv: 9 reactions and 7 genes.

- S-Adenosylmethioninamine + Putrescine => 5-Methylthioadenosine + H+ + Spermidine in the cytosol. Spermidine synthase (EC 2.5.1.16), encoded by speE [Rv2601]. Rhea 12724, 12721; KEGG R01920; MetaNetX MNXR95860.
- N2-Acetyl-L-ornithine + 2-Oxoglutarate <=> N-Acetyl-L-glutamate 5-semialdehyde + L-Glutamate in the cytosol. Acetylornithine transaminase (EC 2.6.1.11), encoded by argD [Rv1655]. Rhea 18051, 18050; KEGG R02283; MetaNetX MNXR95388.
- N-Acetyl-L-glutamate 5-semialdehyde + NADP+ + Phosphate <=> N-Acetyl-L-glutamyl 5-phosphate + H+ + NADPH in the cytosol. N-acetyl-g-glutamyl-phosphate reductase (EC 1.2.1.38), encoded by argC [Rv1652]. Rhea 21590, 21591; KEGG R03443; MetaNetX MNXR95530.
- ATP + L-Glutamate => ADP + L-Glutamate 5-phosphate in the cytosol. Glutamate 5-kinase (EC 2.7.2.11), encoded by proB [Rv2439c]. Rhea 14878, 14880; KEGG R00239; MetaNetX MNXR100277.
- L-Glutamate 5-phosphate + H+ + NADH => L-Glutamate 5-semialdehyde + NAD+ + Phosphate in the cytosol. Glutamate 5 semialdehyde dehydrogenase (EC 1.2.1.41), encoded by proA [Rv2427c]. MetaNetX MNXR99898.
- L-Glutamate 5-phosphate + H+ + NADPH => L-Glutamate 5-semialdehyde + NADP+ + Phosphate in the cytosol. Glutamate-5-semialdehyde dehydrogenase (EC 1.2.1.41), encoded by proA [Rv2427c]. Rhea 19541, 19543; KEGG R03313; MetaNetX MNXR99896.
- N2-Acetyl-L-ornithine + L-Glutamate <=> N-Acetyl-L-glutamate + Ornithine in the cytosol. Ornithine transacetylase (EC 2.3.1.35), encoded by argJ [Rv1653]. Rhea 15349, 15350; KEGG R02282; MetaNetX MNXR102221.
- N-Acetyl-L-glutamate + ATP => N-Acetyl-L-glutamyl 5-phosphate + ADP in the cytosol. Acetylglutamate kinase (EC 2.7.2.8), encoded by argB [Rv1654]. Rhea 14632, 14631; KEGG R02649; MetaNetX MNXR95256.
- Acetyl-CoA + L-Glutamate => N-Acetyl-L-glutamate + CoA + H+ in the cytosol. N-acetylglutamate synthase (EC 2.3.1.1), encoded by argJ [Rv1653]. Rhea 24295, 24292; KEGG R00259; MetaNetX MNXR95259.

Subsystem: Urea Cycle